# fil1 regulon

Organism: Schizosaccharomyces pombe
Source: Gene Ontology annotations (PomBase)

Activated targets (4):
- leu2 (SPAC9E9.03), 3-isopropylmalate dehydratase Leu2: target of RNA polymerase II cis-regulatory region sequence-specific DNA binding, high-throughput direct assay, PMID 40015273; target of DNA-binding transcription activator activity, RNA polymerase II-specific, direct assay, during or as part of cellular response to amino acid starvation, positive regulation of transcription by RNA polymerase II, PMID 29432178
- arg1 (SPCC777.09c), acetylornithine aminotransferase: target of DNA-binding transcription activator activity, RNA polymerase II-specific, direct assay, during or as part of cellular response to amino acid starvation, positive regulation of transcription by RNA polymerase II, PMID 29432178
- asn1 (SPBC119.10), asparagine synthetase: target of DNA-binding transcription activator activity, RNA polymerase II-specific, direct assay, during or as part of cellular response to amino acid starvation, positive regulation of transcription by RNA polymerase II, PMID 29432178
- ecl1 (SPCC70.12c), extender of chronological lifespan protein Ecl1: target of DNA-binding transcription activator activity, RNA polymerase II-specific, experiment, PMID 33970532

Targets with no stated sign (15):
- SPOM_SPAC2F3.07C (SPAC2F3.07c), uncharacterized protein: target of RNA polymerase II cis-regulatory region sequence-specific DNA binding, high-throughput direct assay, PMID 40015273
- sut1 (SPAC2F3.08), plasma membrane sucrose/maltose:proton symporter Sut1: target of RNA polymerase II cis-regulatory region sequence-specific DNA binding, high-throughput direct assay, PMID 40015273
- mug115 (SPAC56F8.14c), protein mug115: target of RNA polymerase II cis-regulatory region sequence-specific DNA binding, high-throughput direct assay, PMID 40015273
- SPOM_SPAC56F8.15 (SPAC56F8.15), uncharacterized protein: target of RNA polymerase II cis-regulatory region sequence-specific DNA binding, high-throughput direct assay, PMID 40015273
- pfl2 (SPAPB15E9.01c), protein Pfl2: target of RNA polymerase II cis-regulatory region sequence-specific DNA binding, high-throughput direct assay, PMID 40015273
- rpn502 (SPAPB8E5.02c), 19S proteasome regulatory subunit Rpn502: target of RNA polymerase II cis-regulatory region sequence-specific DNA binding, high-throughput direct assay, PMID 40015273
- mae1 (SPAPB8E5.03), plasma membrane malate/succinate:proton symporter Mae1: target of RNA polymerase II cis-regulatory region sequence-specific DNA binding, high-throughput direct assay, PMID 40015273
- nep2 (SPBC32H8.02c), NEDD8 protease Nep2: target of RNA polymerase II cis-regulatory region sequence-specific DNA binding, high-throughput direct assay, PMID 40015273
- SPOM_SPBC32H8.15 (SPBC32H8.15), uncharacterized protein: target of RNA polymerase II cis-regulatory region sequence-specific DNA binding, high-throughput direct assay, PMID 40015273
- rnc1 (SPCC757.09c), RNA-binding protein Rnc1: target of RNA polymerase II cis-regulatory region sequence-specific DNA binding, high-throughput direct assay, PMID 40015273
- vph2 (SPCC757.10), V-ATPase assembly protein: target of RNA polymerase II cis-regulatory region sequence-specific DNA binding, high-throughput direct assay, PMID 40015273
- SPOM_SPNCRNA.1035 (SPNCRNA.1035), ncRNA: target of RNA polymerase II cis-regulatory region sequence-specific DNA binding, high-throughput direct assay, PMID 40015273
- prl12 (SPNCRNA.12), ncRNA: target of RNA polymerase II cis-regulatory region sequence-specific DNA binding, high-throughput direct assay, PMID 40015273
- SPOM_SPNCRNA.1645 (SPNCRNA.1645), ncRNA: target of RNA polymerase II cis-regulatory region sequence-specific DNA binding, high-throughput direct assay, PMID 40015273
- SPOM_SPNCRNA.954 (SPNCRNA.954), ncRNA: target of RNA polymerase II cis-regulatory region sequence-specific DNA binding, high-throughput direct assay, PMID 40015273

Regulator gene: SPCC1393.08, zf-GATA type transcription factor
